pathway: Glycosphingolipid biosynthesis - ganglio series

ModelSEED model template for human. Each reaction is followed by the functional roles that bring it into a model.

UDP-N-acetyl-D-galactosamine + LacCer <=> UDP + H+ + GA2 (rxn02494; conditional)
UDP-galactose + GA2 <=> UDP + H+ + CPD-19631 (rxn03461; conditional)
CMP-N-acetylneuraminate + LacCer <=> CMP + H+ + GM3 (rxn06393; conditional)
  requires: lactosylceramide alpha-2,3-sialyltransferase (EC 2.4.99.9)
CMP-N-acetylneuraminate + GM3 <=> CMP + H+ + GD3 (rxn06735; conditional)
UDP-N-acetyl-D-galactosamine + GD3 <=> UDP + H+ + GD2 (rxn03459; conditional)
UDP-galactose + GD2 <=> UDP + H+ + GD1b (rxn03460; conditional)
CMP-N-acetylneuraminate + GD1b <=> CMP + H+ + GT1b (rxn03466; conditional)
CMP-N-acetylneuraminate + GD1a <=> CMP + H+ + GT1a (rxn03184; conditional)
UDP-N-acetyl-D-galactosamine + GM3 <=> UDP + H+ + GM2 (rxn06736; conditional)
H2O + GM2 <=> N-Acetyl-D-chondrosamine + GM3 (rxn06737; conditional)
UDP-galactose + GM2 <=> UDP + H+ + GM1 (rxn06749; conditional)
CMP-N-acetylneuraminate + GM1 <=> CMP + H+ + GD1a (rxn06758; conditional)
H2O + GM1 <=> Galactose + GM2 (rxn11612; conditional)
  requires: beta-galactosidase (EC 3.2.1.23)
H2O + GM2 => N-Acetyl-beta-D-galactosamine + GM3 (rxn15478; gapfilling)
H2O + GM1 => beta D-Galactose + GM2 (rxn15483; gapfilling)
H2O + GM1 => alpha-D-Galactose + GM2 (rxn15484; gapfilling)